A drug

[Properties]
- Component: Ginseng, Atractylodes rhizome, Poria sclerotium, Jujube seed, Longan arillus, Astragalus root, Japanese angelica root, Polygala root, Glycyrrhiza, Ginger, Jujube, Saussurea root

[Efficacy]
- Blood replenishment, Hypnotic

The drug described above: Kihito
KEGG drug D06934

[Classification]
- Therapeutic category of drugs in Japan > 5  Crude drugs and Chinese medicine formulations > 52  Traditional Chinese medicines > 520  Traditional Chinese medicines > 5200  Traditional Chinese medicines
- Risk category of Japanese OTC drugs > Second-class OTC drugs > TCM formulas > Kihito
- Traditional Chinese Medicine in Japan > Formulas > Formulas for Qi > Sedative formulas
- Traditional Chinese Medicine in Japan > Formulas > Formulas for blood > Formulas for replenishing blood

[Comment]
- Therapeutic category: 5200
- Product: D06934<JP>

[Cross-references]
- PubChem: 51091276
